1-(2,6-dimethylphenoxy)-2-(3,4-dimethoxyphenylethylamino)propane
Rattus norvegicus, Comparative Toxicogenomics Database, MeSH C057485

1-(2,6-dimethylphenoxy)-2-(3,4-dimethoxyphenylethylamino)propane results in decreased expression of mRNA:
- Cyp2d1, Cyp3a23-3a1 (PMID 26827781)

1-(2,6-dimethylphenoxy)-2-(3,4-dimethoxyphenylethylamino)propane results in increased expression of mRNA:
- Cyp1a2 (PMID 26827781)

Interactions in context:
- 1-(2,6-dimethylphenoxy)-2-(3,4-dimethoxyphenylethylamino)propane results in increased expression of and results in increased activity of CYP1A2 protein (PMID 26827781)
- 1-(2,6-dimethylphenoxy)-2-(3,4-dimethoxyphenylethylamino)propane results in decreased expression of and results in decreased activity of CYP2D1 protein (PMID 26827781)
- 1-(2,6-dimethylphenoxy)-2-(3,4-dimethoxyphenylethylamino)propane results in decreased expression of and results in decreased activity of CYP3A23-3A1 protein (PMID 26827781)
